Reaction: 2 triphosphate (MNXM332) + an oxidized flavin (MNXM729100) + 2 adenosylcob(III)yrinate a,c-diamide (MNXM735498) = 2 ATP (MNXM3) + a reduced flavin (MNXM728238) + 2 Cob(II)yrinate diamide (MNXM741311)
Not balanced or not checked.
Compounds:
- triphosphate (MNXM332; chebi:18036), O10P3, charge -5, SMILES O=P([O-])([O-])OP(=O)([O-])OP(=O)([O-])[O-]
- an oxidized flavin (MNXM729100; chebi:60531), C12H8N4O2*, charge -1, SMILES [*]N1C2=CC(C)=C(C)C=C2N=C2C(=O)[N-]C(=O)N=C21
- adenosylcob(III)yrinate a,c-diamide (MNXM735498; chebi:58503), C55H68CoN11O15, charge -4, SMILES C/C1=C2/N([Co+]C[C@H]3O[C@@H](N4C=NC5=C4N=CN=C5N)[C@H](O)[C@@H]3O)[C@H]([C@H](CC(=O)[O-])[C@@]2(C)CCC(=O)[O-])[C@]2(C)N=C(/C(C)=C3\N=C(/C=C4\N=C1[C@@H](CCC(=O)[O-])C4(C)C)[C@@H](CCC(=O)[O-])[C@]3(C)CC(N)=O)[C@@H](CCC(=O)[O-])[C@]2(C)CC(N)=O
- ATP (MNXM3; chebi:30616), C10H12N5O13P3, charge -4, SMILES NC1=NC=NC2=C1N=CN2[C@@H]1O[C@H](COP(=O)([O-])OP(=O)([O-])OP(=O)([O-])[O-])[C@@H](O)[C@H]1O
- a reduced flavin (MNXM728238; chebi:62787), C12H11N4O2*, charge 0, SMILES [*]N1C2=CC(C)=C(C)C=C2NC2=C1NC(=O)NC2=O
- Cob(II)yrinate diamide (MNXM741311; seedM:cpd03914), C45H55CoN6O12, charge -5, SMILES CC1=C2N3C(=C(CCC(=O)[O-])[C@]2(C)CC(N)=O)C=C2[N+]4=C(C(C)=C5N6[C@H]([C@H](CC(=O)[O-])[C@@]5(C)CCC(=O)[O-])[C@]5(C)[N+](=C1[C@@H](CCC(=O)[O-])[C@]5(C)CC(N)=O)[Co-2]364)[C@@H](CCC(=O)[O-])C2(C)C

The same reaction in each source database:
- MetaCyc: 2 ATP + 2 cob(II)yrinate a,c-diamide + a [reduced flavoprotein] => 2 adenosyl-cob(III)yrinate a,c-diamide + 2 triphosphate + an [oxidized flavoprotein]

Names: corrinoid adenosyltransferase
EC numbers: 2.5.1.17 (corrinoid adenosyltransferase)
Source identifiers: MetaCyc RXN-19339
MetaNetX MNXR164276
